# purT

Organism: Bacillus subtilis 168
Source: DBTBS 4.1

Genes
Genes Synonyms Direction Genome position Function COG ID
purT
+ 243892..245046 COG0027F

Operon evidence: Genome analysis
Reference:

Promoters

Binding factor Regulation Location Absolute position Binding seq.(cis-element) Experimental evidence
SigA Promoter -39:+3 243832..243873 AAAAATTTATTTTTCAAATATTTCAGTTATAATGGTTTGGAA Saxild HH, et al. (1995): PE

Terminator

Terminator sequence Absolute position Position from stop codon Free energy [kcal/mol] Downstream of
AATAGAGTTTGAACAGGTCTTGTCATGGGACAAGGCCTGTTTTTTTCTTTCTCC
             >>>>>>>>>>>    <<<<<<<<<<<
245055..245080
9..34
-19.9
purT
